Changes in cell cycle regulation in response to MG132 (A), methylmercury (MeHg, B), and cadmium (Cd, C) in MEF cells
A System-Based Comparison of Gene Expression Reveals Alterations in Oxidative Stress, Disruption of Ubiquitin-Proteasome System and Altered Cell Cycle Regulation after Exposure to Cadmium and Methylmercury in Mouse Embryonic Fibroblast. Xiaozhong Yu, et al. Toxicol Sci. 2010 Apr;114(2):356-377. PMC2840217, FIG. 7

Changes in cell cycle regulation in response to MG132 (A), methylmercury (MeHg, B), and cadmium (Cd, C) in MEF cells. Cell cycle regulation pathway was modified from KEGG in GenMAPP program. Differential gene expression was based on treatment versus control expression change (1.5-fold and p ≤ 0.05, t-test). Red indicates a higher level of expression in the treatment. Green indicates decreased level of expression in the treatments. Gray indicates that the selection criteria were not met, but the gene is represented on the array. White boxes indicate that the gene was not present on the chip. Both Cd and MG132 treatment in MEF cell induced significant upregulation of Mdm2, Skp2, and Gadd45 and downregulation of genes mainly involving in G2/M phase transition, such as cyclin B1/B2, cyclin A2, Cdk1, Cdc20, Cdc25c, Cdc25b, Chk2, Mad2l1, and Bub1.

Text mining of the figure suggests these Homo sapiens genes: CD2, RB1, AR, ATM, CHEK1, NDN, TOP2A
